MIBiG BGC0001268: fusarin C

Organism: Fusarium fujikuroi (NCBI taxon 5127)
Biosynthetic class: NRPS, Type I; PKS
Locus: JX308619.1
Annotation: completeness unknown, quality questionable.

Compounds
fusarin C: C22H29NO5, 387.2046 Da; SMILES C/C=C(/C)\C=C(/C)\C=C(/C)\C=C\C=C(/C)\C(=O)[C@@]12[C@@H](O1)[C@](NC2=O)(CCO)O; bioactivity: cytotoxic at 10.0 micromolar; database ids pubchem:15942871

Genes, in cluster order
fusA (AFP73394.1; 3738 aa, + strand): FusA. predicted role: biosynthetic; domain order PKS_KS(Iterative-KS) - PKS_AT - PKS_DH - cMT - PKS_KR - PKS_PP - Condensation_LCL - AMP-binding - PP-binding - TD

References: PMID 22865073, PMID 23932525, doi:10.1016/j.toxlet.2011.05.1029